SynGO synapse annotation of Syt11
Organism: Rattus norvegicus
Type: Gene Ontology causal activity model
Rationale: Results section. "Ultrastructural localization of Syt11 in rat hippocampal CA1 synapses by immunoelectron microscopy" -Literal: " We finally examined the ultrastructural distribution of Syt11 protein in rat hippocampus by immunogold EM (Fig. 6) ...In axon terminals, Syt11 signals were colocalized with presynaptic vesicles..." 22/2/2018 Pim - Based on the known transmembrane topology of the protein, the "integral component of ... membrane" term was chosen.. Experimental description: Methods section: "Electron microcopy" -Literal. "Ultrastructural subcellular localization of Syt11 in rat brains was examined using immuno-EM, as described previously (Paik et al., 2011). CA1 hippocampal sections of rat brains (60 lm; 8 weeks) were incubated for 2 h with goat anti-Syt11 antibodies (1:200) and rabbit anti-goat IgG 10 nm gold-conjugated (EMS, #25228, SUA) ....."

Annotated activities:
1. activity of Syt11 [electron microscopy, immunodetection assay: PMID 22960622]
   occurs in: synaptic vesicle membrane (part of Schaffer collateral - CA1 synapse) [PMID 22960622]

Gene products: Syt11